Pathway figure: Chemical structural diversity of natural dietary polyphenols and its association with biological activity
Paper: Dietary polyphenols and hepatocellular carcinoma: protective mechanisms, challenges, and future directions. Tonghua Yang, et al. Discov Oncol. 2026 Dec;17(NA). PMC13149722, F4

Caption: The chemical structural diversity of natural dietary polyphenols and its association with biological activity. This figure systematically reveals the classification of the chemical structures of natural dietary polyphenols. The common structural feature is the presence of one or more phenolic rings, and they are classified as flavonoids (such as EGCG, quercetin) and non-flavonoids (such as resveratrol, chlorogenic acid). Flavonoids share the core skeleton of benzopyranone, and the differences in their hydroxylation, methoxylation and glycosylation patterns determine their unique biological activity, solubility and bioavailability. These intricate chemical structures collectively form the molecular basis for polyphenols to regulate multiple signaling pathways and exert anti-liver cancer effects
